Organism: Homo sapiens
Source: CORUM
Cell line: HEK293T cells
Purification: bioluminescence resonance energy transfer; coimmunoprecipitation
Reference: PMID 28827538

Subunits (2):
- GPR135 (G protein-coupled receptor 135): G-protein coupled receptor 135
- MTNR1B (melatonin receptor 1B): Melatonin receptor type 1B

Complex: GPR135-MTNR1B complex
GPR61, GPR62 and GPR135 do not bind [3H]-melatonin nor 2-[125I]iodomelatonin and do not respond to melatonin in several signaling assays. In contrast, the three receptors show extensive spontaneous ligand-independent activities on the cAMP, inositol phosphate and beta-arrestin pathways with distinct pathway-specific profiles. Spontaneous beta-arrestin recruitment internalizes all three GPRs in the endosomal compartment. Co-expression of the melatonin binding MT2 receptor with GPR61, GPR62 or GPR135 has several consequences such as (i) the formation of receptor heteromers, (ii) the inhibition of melatonin-induced beta-arrestin2 recruitment to MT2 and (iii) the decrease of elevated cAMP levels upon melatonin stimulation in cells expressing spontaneously active GPR61 and GPR62. Collectively, these data show that GPR61, GPR62 and GPR135 are unable to bind melatonin, but show a reciprocal regulatory interaction with MT2 receptors (PMID: 28827538).
Synonyms: GPR135-MT2 complex
Functions: G protein-coupled receptor signaling pathway; melatonin receptor activity; negative regulation of cAMP-mediated signaling; arrestin family protein binding
